orotidine-5'-phosphate decarboxylase (Orotidine 5'-phosphate decarboxylase, pyrF, UniProt P08244)

Organism: Escherichia coli K-12
EC: 4.1.1.23
Copies in the complex: 2

Reactions catalysed
Orotidylic acid + Hydrogen Ion => Carbon dioxide + Uridine 5'-monophosphate

Function
Involved in catalytic activity. Catalyzes the decarboxylation of orotidine 5'- monophosphate (OMP) to uridine 5'-monophosphate (UMP).